Ptpn13 (MGI:MGI:103293)
Organism: Mus musculus
Type: Gene Ontology causal activity model

Annotated activities:
- Ptpn13 has protein binding; input Brd7 [PMID 10526152]
- Ptpn13 has protein binding; input Crip2 [PMID 12839623]
Other statements:
- Ptpn13 (located in cytoplasm) [PMID 10526152]
- Ptpn13 (located in nucleus) [PMID 10526152]